# References for Aromatic Foldamer-derived Transmembrane Transporter (AFTT) Family (TC 1.D.281)

Zhang, D., W. Chang, J. Shen, and H. Zeng. (2024). Aromatic foldamer-derived transmembrane transporters. Chem Commun (Camb) 60: 13468-13491.